MNXR193003: ribonucleoside-triphosphate reductase (thioredoxin)

Reaction: UTP + a reduced thioredoxin = dUTP + an oxidized thioredoxin + H2O
Mass and charge balanced.
EC numbers: 1.17.4.2 (ribonucleoside-triphosphate reductase (thioredoxin))

The same reaction in each source database:
- MetaCyc RXN-21265: dUTP + an oxidized thioredoxin + H2O <= UTP + a reduced thioredoxin
